Relations of Homo sapiens MIR125A in Comparative Toxicogenomics Database, through Pathway Commons
This database curates links between chemicals and genes. Its gene-to-gene pairs are inferred by rule, often only because both genes are linked to the same chemical, so the cited papers may not show a direct effect.

MIR125A catalyses a step that follows the step catalysed by ABCA1 [PMID 20372816, 33952798]; ABCG1 [PMID 20372816, 33952798]; APOA1 [PMID 12531903, 20056921, 33952798]; CYP27A1 [PMID 12117727, 12531903, 33952798]; NPC1 [PMID 16174794, 33952798].
MIR125A catalyses a step that precedes the step catalysed by AGT [PMID 16003179, 33952798]; CES1 [PMID 8049197, 11015575, 12773168, 33952798]; CYP11A1 [PMID 10888668, 11226075, 16054388, 16199348, 19900470, 33952798]; CYP27A1 [PMID 8078928, 8443234, 8496670, 9215552, 9660774, 11408283 and 8 more]; CYP3A4 [PMID 33952798]; CYP46A1 [PMID 14640697, 19286353, 33952798]; CYP7A1 [PMID 1175606, 7925343, 11013305, 12700418, 15696852, 33952798]; FGFR4 [PMID 15750181, 33952798]; LCAT [PMID 4847537, 33952798]; LPL [PMID 15910848, 33952798]; PPARD [PMID 29289645, 33952798]; TMEM97 [PMID 18070364, 33952798].
MIR125A changes the state of CASP3 [PMID 28275691, 33952798, 35385781]; CLEC4E [PMID 26296894, 33952798]; GHRL [PMID 15998659, 33952798]; NR1I3 [PMID 16051528, 33952798]; PPARA [PMID 11779144, 33952798]; PPY [PMID 15998659, 33952798]; PTK2 [PMID 33952798, 35385781]; PYY [PMID 15998659, 33952798]; RXRA [PMID 11779144, 33952798]; SREBF1 [PMID 27324795, 33952798]; SREBF2 [PMID 27324795, 33952798]; VDR [PMID 16051528, 33952798].
MIR125A controls expression of ABCA1 [PMID 33952798]; CCL2 [PMID 33952798]; DHFR; IL6 [PMID 33952798]; TNF [PMID 33952798].
MIR125A controls production of triglyceride [PMID 33952798].
MIR125A has its expression controlled by ARRB1 [PMID 24334028].
MIR125A is affected by Arsenic Trioxide [PMID 22072212]; Carbon [PMID 26068961]; Resveratrol [PMID 25605016]; alprenolol [PMID 24334028]; benzo[a]pyrene [PMID 27901495]; butanal [PMID 26079696]; cadmium atom [PMID 27506416]; cadmium dichloride [PMID 26607349, 27510461]; carvedilol [PMID 24334028]; curcumin [PMID 29723631, 33952798]; cyclosporin A [PMID 27989131]; formaldehyde [PMID 21147603]; hydrogen peroxide [PMID 26339600]; quercetin [PMID 25896587]; sodium arsenite [PMID 24431212, 28972549].
MIR125A is in a complex with DHFR.